MNXR205754: reaction in the MetaNetX namespace

Reaction: diphosphate + Rna-Terminal-2,3-Cyclic-Phosphate + H(+) + AMP = Rna-3-Terminal-Phosphate + ATP
Mass and charge balanced.
Compounds:
- diphosphate (MNXM11; chebi:33019), HO7P2, charge -3, SMILES [H]OP(=O)([O-])OP(=O)([O-])[O-]
- Rna-Terminal-2,3-Cyclic-Phosphate (MNXM1563839; vmhM:M02849), C15H24O18P3*3, charge 0, SMILES [*][C@@H]1O[C@H](CO)[C@@H](OP(=O)(O)OC[C@H]2O[C@@H]([*])[C@H](O)[C@@H]2OP(=O)(O)OC[C@H]2O[C@@H]([*])[C@@H]3OP(=O)(O)O[C@@H]32)[C@H]1O
- H(+) (MNXM1; mnx:PROTON), H, charge 1, SMILES [H+]
- AMP (MNXM728294; chebi:456215), C10H12N5O7P, charge -2, SMILES NC1=NC=NC2=C1N=CN2[C@@H]1O[C@H](COP(=O)([O-])[O-])[C@@H](O)[C@H]1O
- Rna-3-Terminal-Phosphate (MNXM1563838; vmhM:M02848), C15H26O19P3*3, charge 0, SMILES [*][C@@H]1O[C@H](COP(=O)(O)O[C@H]2[C@@H](O)[C@H]([*])O[C@@H]2COP(=O)(O)O[C@H]2[C@@H](O)[C@H]([*])O[C@@H]2CO)[C@@H](OP(=O)(O)O)[C@H]1O
- ATP (MNXM3; chebi:30616), C10H12N5O13P3, charge -4, SMILES NC1=NC=NC2=C1N=CN2[C@@H]1O[C@H](COP(=O)([O-])OP(=O)([O-])OP(=O)([O-])[O-])[C@@H](O)[C@H]1O

The same reaction in each source database:
- VMH HMR_9546: ATP + Rna-3-Terminal-Phosphate => h + AMP + Diphosphate + Rna-Terminal-2,3-Cyclic-Phosphate
